Keratinization

Organism: Homo sapiens
Source: Reactome R-HSA-6805567; GO: keratinization (GO:0031424)

Keratins are the major structural protein of vertebrate epidermis, constituting up to 85% of a fully differentiated keratinocyte (Fuchs 1995). Keratins belong to a superfamily of intermediate filament (IF) proteins that form alpha-helical coiled-coil dimers, which associate laterally and end-to-end to form approximately 10 nm diameter filaments. Keratin filaments are heteropolymeric, formed from equal amounts of acidic type I and basic /neutral type 2 keratins. Humans have 54 keratin genes (Schweitzer et al. 2006). They have highly specific expression patterns, related to the epithelial type and stage of differentiation. Roughly half of human keratins are specific to hair follicles (Langbein & Schweizer 2005). Keratin filaments bundle into tonofilaments that span the cytoplasm and bind to desmosomes and other cell membrane structures (Waschke 2008). This reflects their primary function, maintaining the mechanical stability of individual cells and epithelial tissues (Moll et al. 2008).
References, PMID: 18461349, 16831889, 18386043, 8689554, 15797458

Parent pathway: Developmental Biology
Child pathways:
- Formation of the cornified envelope

Steps in order:

(1) Keratin type I binds keratin type II
Reaction: Keratin type I + Keratin type II => Keratin heterodimer
Takes place in: cytosol
The first step in keratin assembly is the formation of coiled-coil heterodimers consisting of an acidic type I keratin and a basic or neutral type II keratin (Coulombe & Fuchs 1990, Hatzfeld & Webber 1990, Steinert 1990). In humans, the type I keratins are K9-24, K25-28, which are specific to the inner root sheath of hair, and the hair-specific keratins K31-K38. The type II keratins are K1-8, K71-80 and K81-86 (Bragula & Homberger 2009). Binding between dimer pairs is remarkably strong and can form even in 9M urea (Coulombe & Fuchs 1990). The ~50 nm long middle rod region of keratin protein aligns with its partner in a parallel orientation (Pauling & Corey 1953, Hanukoglu & Fuchs 1983, Parry et al. 1985, Steinert et al. 1994). The rod region is sufficient to form a heterodimer and subsequent tetramers, but the assembly of keratin filaments requires the non-helical head and tail regions (Wilson et al. 1992). The assembly of rod domain heterodimers has asymmetric salt bridges, hydrogen bonds and hydrophobic contacts, and surface of the heterodimer interface exhibits a notable charge polarization (Lee et al. 2012).
In vitro, virtually any type I keratin can dimerize with any type II keratin, leading to the formation of 10-nm long filaments (Franke et al. 1983, Hatzfeld et al. 1987). In vivo, the composition of keratin heterodimers is probably determined by expression. Differing keratin combinations are not characteristic of entire tissues, but probably confer particular functional properties to cells and tissue regions (Bragulla & Homberger 2009). Certain combinations are characteristic of a cell type, e.g. K18/K8 in simple epithelia. At least some keratins can be replaced with no loss of functionality of the keratin filament, e.g. K1/K10, K1/K9, K2/K9, K2/K10 in epithelia (Coulombe & Omary 2002). Suprabasal cells of stratified epithelia express different keratin pairs in different tissues, e.g. skin epidermis predominantly expresses K1/K10, the anterior corneal epithelium produces K3/K12, esophageal epithelium produces K4/K13 (Eichner & Kahn 1990) while hyperproliferative suprabasal cells are characterized by K6/K16 (Sun 2006).
Where:
  Keratin type I = any of Keratin type I, epithelial, Keratin type I, hair follicle specific, Keratin type I, hair specific
  Keratin type I, epithelial = any of KRT9, KRT10, KRT12, KRT13, KRT14, KRT15, KRT16, KRT17, KRT18, KRT19, KRT20, KRT23, KRT24
  Keratin type I, hair follicle specific = any of KRT25, KRT26, KRT27, KRT28
  Keratin type I, hair specific = any of KRT31, KRT32, KRT33A, KRT33B, KRT34, KRT35, KRT36, KRT37, KRT38, KRT39, KRT40
  Keratin type II = any of Keratin type II, epithelial, Keratin type II, hair follicle specific, Keratin type II, hair specific
  Keratin type II, epithelial = any of KRT1, KRT2, KRT3, KRT4, KRT5, KRT6A, KRT6B, KRT6C, KRT7, KRT8, KRT76, KRT77, KRT78, KRT79, KRT80
  Keratin type II, hair follicle specific = any of KRT71, KRT72, KRT73, KRT74, KRT75
  Keratin type II, hair specific = any of KRT81, KRT82, KRT83, KRT84, KRT85, KRT86
  Keratin heterodimer = complex of Keratin type I, Keratin type II
References, PMID: 2445997, 11792552, 19422428, 22705788, 7525737, 2580517, 1694855, 1691189, 2414304, 1383231, 1691188, 16609152, 6191871, 1692836, 6196784, 13025480
Followed by: step 2

(2) Keratin type I/type II heterodimers form tetramers
Reaction: 2 Keratin heterodimer => Keratin tetramer
Takes place in: cytosol
Keratin dimers associate in antiparallel orientation to form tetramers (Wood & Inglis 1984, Quinlan et al. 1984). The rod regions of heterodimers align, but alignment of the head and tail regions differs between keratin types. Soft-keratinizing-cornifying cell keratins are slightly out of phase, by 7-8 amino acids, while keratin heterodimers of hard-keratinizing-cornifying cells are in register and consequently there is no overlap between the head and tail domains when a tetramer is formed (Jones et al. 1997). Protofilament tetramers have a diameter of about 2 nm (Aebi et al. 1983, Eicher & Kahn 1990). Heterodimers and tetramers represent the stable building blocks of larger octamers (Herrmann & Abei 2004) and Unit Length Filaments (ULFs), which have a diameter of 20 nm (Parry et al. 2001, Hermann et al. 2007). The tetramers are stabilized by a hydrophobic stripe exposed at the surface of coiled-coil keratin heterodimers (Bernot et al. 2005).
Where:
  Keratin tetramer = complex of 2 Keratin heterodimer
References, PMID: 11495907, 1691188, 15767464, 6194161, 15189158, 17551517, 6208369, 9468612
Followed by: step 4, step 3

(3) Keratin tetramers bind to form unit length filaments
Reaction: 8 Keratin tetramer => Keratin unit length filament
Takes place in: cytosol
Mammalian keratins form soluble short full-width filaments called unit length full-width particles (Parry et al. 2007), unit length filaments (ULFs) (Herrmann et al. 2002) or intermediate filament-like particles (Steinert 1991). These are formed by the lateral association of tetramers. ULFs are ~ 70 nm long, with a diameter of ~20 nm. The diameter shrinks during formation of filaments (Parry et al. 2001). X-ray diffraction suggests that ULFs are tube-like structures formed from eight tetramers in non-cornified cells (Parry et al. 2007). In cornified hair cells, the tetramers are thought to be arranged in a seven-member ring, with an eighth in the centre (Parry et al. 2007).
Where:
  Keratin unit length filament = complex of 8 Keratin tetramer
References, PMID: 12064936, 11495907, 1691188, 1725489, 17521629
Followed by: step 4

(4) Keratin filament formation
Reaction: Keratin filament units => Keratin filament
Takes place in: cytosol
Mammalian keratin filaments are produced by the lateral and longitudinal aggregation of subunits, such as tetrameric protofilaments and octameric protofibrils (Aebi et al. 1983). The extent of aggregation depends on the pH and osmolarity of the surrounding cytoplasm (Yamada et al. 2002, Magin et al. 2007). Filaments have a cross-section of 32 keratin molecules (Jones et al. 1997).
Where:
  Keratin filament units = any of Keratin tetramer, Keratin unit length filament
References, PMID: 17434482, 6194161, 9468612, 11809846
Followed by: step 5

(5) Formation of tonofilament bundles
Reaction: Keratin filament => Keratin tonofilament
Takes place in: cytosol
Keratin filaments are packed into bundles of varying diameter, called tonofilament bundles. These are the building blocks of the cytoskeleton in epithelial cells. Each bundle is surrounded by polyribosomes and multivesicular or folded membrane complexes that form a branched, tubular network (Norlen et al. 2003). In the stratum corneum, keratin bundles are thought to pack in a cubic rod pattern (Norlen & Al-Amoudi 2004). In living cells, X-ray diffraction studies of keratin intermediate filaments indicate a filament radius of 5 nm, hexagonal geometric arrangement with an interfilament distance of 14 nm and bundle diameters of 70 nm (Hémonnot et al. 2016).
Keratin filaments can rapidly disassemble and reassemble, allowing flexibility for the cytoskeleton. Keratin building blocks accumulate at the cell periphery near focal adhesions. Polymerization is regulated by signaling molecules, e.g. heat shock proteins, 14-3-3 proteins, kinases and phosphatases (Magin et al. 2007, Kayser et al. 2003).
References, PMID: 26905642, 17434482, 24138853, 15373777, 12784059
Followed by: step 6, step 7

(6) Keratin filaments bind cell-cell adhesion complexes
Reaction: Desmosome [plasma membrane] + Keratin tonofilament [cytosol] => Keratin tonofilament:Desmosome [plasma membrane]
Keratin filaments bind cell-cell adhesion complexes such as desmosomes and hemidesmosomes, transferring mechanical forces between cells and maintaining cytoskeletal integrity (Hanakawa et al. 2002). The stability of the tonofilament-desmosome interaction depends, in part, on the type of keratin present in the cell (Loschke et al. 2016).
At the ultrastructural level, desmosomes appear as electron dense discs approximately 0.2-0.5 μm in diameter, which assemble in a mirror-image arrangement at cell-cell interfaces (North et al. 1999, Al-Amoudi et al. 2011, Kowalczyk & Green 2013). Large bundles of filaments extend from the nuclear surface and cell interior out towards the plasma membrane, where they attach to desmosomes by interweaving with the cytoplasmic plaque of the adhesive complex. The head domains of keratins bind the tail domains of desmosomal cadherin molecules such as plakoglobin (Dusek et al. 2007), plectin, periplakin, envoplakin and desmoplakin (Bornslaeger et al. 1996, Kazerounian et al. 2002), thereby anchoring the cytoskeleton to the cell membrane.
The five major desmosomal components are the desmosomal cadherins, represented by desmogleins (DSG1-4) and desmocollins (DSC1-3), the armadillo family members, plakoglobin (PG) and the plakophilins (PKP1-3), and the plakin linker protein desmoplakin (DSP), which anchors the intermediate keratin filaments.
Certain adhesion complex proteins are expressed only when cornification commences. These include desmoglein-1, desmocollin-1, envoplakin, periplakin, plakophilin-1 and corneodesmosin (Candi et al. 2005). This expression is associated with changes in desmosome mophology whereby the cytoplasmic plaque integrates with the cornified envelope (Serre et al. 1991, Simon et al. 2001). Deregulation of desmosome formation can lead to degenerative cutaneous diseases (Brooke et al. 2012, Cirillo 2014).
Where:
  Desmosome = complex of DSP, Desmocolins, Plakophilins, JUP, Desmogelins
  Desmocolins = any of DSC1, DSC2, DSC3
  Plakophilins = any of PKP1, PKP2, PKP3, PKP4
  Desmogelins = any of DSG1, DSG2, DSG3, DSG4
  Keratin tonofilament:Desmosome = complex of Desmosome, Keratin tonofilament
References, PMID: 12485422, 10564650, 1748816, 12366696, 23481192, 26763440, 15803139, 17141479, 11279026, 8769422, 21464301, 24641511, 21989576

(7) Formation of hair keratin fibres
Reaction: Keratin tonofilament + KAPs => Keratin:KAP polymer
Takes place in: cytosol
Hair consists of three major structural components: the cuticle, the cortex and the central medulla. Approximately 90% of cortical cells contain longitudinally arrayed keratin filaments. These filaments have a surrounding matrix that contains keratin-associated proteins (KAPs) that are involved in the formation of cornified, resilient hair shafts (Shimomura & Ito 2005, Lee et al. 2006, Harland et al., 2010, Gong et al. 2016). KAPs forming extensive disulfide cross-links with keratin filaments (Marshall et al. 1991).
The proliferative cells that give rise to hair fibres are located in the bulb at the base of the hair follicle. As they leave the germinative compartment, trichocytic differentiation begins and in matrix, cuticular, and cortical cells, the genes for keratins and KAPs (KRTAPs) are expressed. In the lower and middle cortex, keratin filaments are embedded in a matrix that consists of KAPs. Based on amino acid composition, three classes of KAPs have been described, the high sulfur KAPs (<30 mol % cysteine content), the ultrahigh sulfur KAPs (>30 mol % cysteine content), and the high tyrosine/glycine KAPs (Rogers et al. 2001). KAPs can be divided into subfamilies based on amino acid composition and phylogenetic relationships (Wu et al. 2008). Humans have approximately 100 KAP genes (Wu et al. 2008). Compared to the conserved structure and modality of keratins within mammals, KAP genes differ significantly between species and are likely to explain the variety of characteristics seen in hard keratin appendages such as feathers, claws, scales and hair (Wu et al. 2008, Khan et al. 2014). KAPs are crucial for the assembly of keratin intermediate filaments into arrays and likely to affect attributes of hair such as strength, rigidity and chemical inertness (Parry & Steinert 1999, Koster et al. 2015).
Where:
  KAPs = any of KRTAP1s, KRTAP2s, KRTAP3s, KRTAP4s, KRTAP5s, KRTAP6s, KRTAP8-1, KRTAP9s, KRTAP10s, KRTAP11-1, KRTAP12s, KRTAP13s, KRTAP16-1, KRTAP17-1, KRTAP19s, KRTAP20s, KRTAP21s, KRTAP24-1, KRTAP25-1, KRTAP26-1, KRTAP27-1, KRTAP29-1
  KRTAP1s = any of KRTAP1-1, KRTAP1-3, KRTAP1-4, KRTAP1-5
  KRTAP2s = any of KRTAP2-1, KRTAP2-2, KRTAP2-3, KRTAP2-4
  KRTAP3s = any of KRTAP3-1, KRTAP3-2, KRTAP3-3
  KRTAP4s = any of KRTAP4-1, KRTAP4-11, KRTAP4-2, KRTAP4-3, KRTAP4-4, KRTAP4-5, KRTAP4-6, KRTAP4-7, KRTAP4-8, KRTAP4-9
  KRTAP5s = any of KRTAP5-1, KRTAP5-10, KRTAP5-11, KRTAP5-2, KRTAP5-3, KRTAP5-4, KRTAP5-5, KRTAP5-6, KRTAP5-7, KRTAP5-8, KRTAP5-9
  KRTAP6s = any of KRTAP6-1, KRTAP6-2, KRTAP6-3
  KRTAP9s = any of KRTAP9-1, KRTAP9-2, KRTAP9-3, KRTAP9-4, KRTAP9-6, KRTAP9-7, KRTAP9-8, KRTAP9-9
  KRTAP10s = any of KRTAP10-1, KRTAP10-10, KRTAP10-11, KRTAP10-12, KRTAP10-2, KRTAP10-3, KRTAP10-4, KRTAP10-5, KRTAP10-6, KRTAP10-7, KRTAP10-8, KRTAP10-9
  KRTAP12s = any of KRTAP12-1, KRTAP12-2, KRTAP12-3, KRTAP12-4
  KRTAP13s = any of KRTAP13-1, KRTAP13-2, KRTAP13-3, KRTAP13-4, KRTAP15-1, KRTAP23-1
  KRTAP19s = any of KRTAP19-1, KRTAP19-2, KRTAP19-3, KRTAP19-4, KRTAP19-5, KRTAP19-6, KRTAP19-7, KRTAP19-8, KRTAP22-1
  KRTAP20s = any of KRTAP20-1, KRTAP20-2
  KRTAP21s = any of KRTAP21-1, KRTAP21-2, KRTAP21-3
References, PMID: 16446289, 18721477, 27240405, 20732426, 10845237, 1714783, 25621895, 11279113, 25208914, 16382671

Genes (sub-pathways included) (217): CAPN1, CAPNS1, CASP14, CDSN, CELA2A, CSTA, DSC1, DSC2, DSC3, DSG1, DSG2, DSG3, DSG4, DSP, EVPL, FLG, FURIN, IVL, JUP, KAZN, KLK12, KLK13, KLK14, KLK5, KLK8, KRT1, KRT10, KRT12, KRT13, KRT14, KRT15, KRT16, KRT17, KRT18, KRT19, KRT2, KRT20, KRT23, KRT24, KRT25, KRT26, KRT27, KRT28, KRT3, KRT31, KRT32, KRT33A, KRT33B, KRT34, KRT35, KRT36, KRT37, KRT38, KRT39, KRT4, KRT40, KRT5, KRT6A, KRT6B, KRT6C, KRT7, KRT71, KRT72, KRT73, KRT74, KRT75, KRT76, KRT77, KRT78, KRT79, KRT8, KRT80, KRT81, KRT82, KRT83, KRT84, KRT85, KRT86, KRT9, KRTAP1-1, KRTAP1-3, KRTAP1-4, KRTAP1-5, KRTAP10-1, KRTAP10-10, KRTAP10-11, KRTAP10-12, KRTAP10-2, KRTAP10-3, KRTAP10-4, KRTAP10-5, KRTAP10-6, KRTAP10-7, KRTAP10-8, KRTAP10-9, KRTAP11-1, KRTAP12-1, KRTAP12-2, KRTAP12-3, KRTAP12-4, KRTAP13-1, KRTAP13-2, KRTAP13-3, KRTAP13-4, KRTAP15-1, KRTAP16-1, KRTAP17-1, KRTAP19-1, KRTAP19-2, KRTAP19-3, KRTAP19-4, KRTAP19-5, KRTAP19-6, KRTAP19-7, KRTAP19-8, KRTAP2-1, KRTAP2-2, KRTAP2-3, KRTAP2-4, KRTAP20-1, KRTAP20-2, KRTAP21-1, KRTAP21-2, KRTAP21-3, KRTAP22-1, KRTAP23-1, KRTAP24-1, KRTAP25-1, KRTAP26-1, KRTAP27-1, KRTAP29-1, KRTAP3-1, KRTAP3-2, KRTAP3-3, KRTAP4-1, KRTAP4-11, KRTAP4-2, KRTAP4-3, KRTAP4-4, KRTAP4-5, KRTAP4-6, KRTAP4-7, KRTAP4-8, KRTAP4-9, KRTAP5-1, KRTAP5-10, KRTAP5-11, KRTAP5-2, KRTAP5-3, KRTAP5-4, KRTAP5-5, KRTAP5-6, KRTAP5-7, KRTAP5-8, KRTAP5-9, KRTAP6-1, KRTAP6-2, KRTAP6-3, KRTAP8-1, KRTAP9-1, KRTAP9-2, KRTAP9-3, KRTAP9-4, KRTAP9-6, KRTAP9-7, KRTAP9-8, KRTAP9-9, LCE1A, LCE1B, LCE1C, LCE1D, LCE1E, LCE1F, LCE2A, LCE2B, LCE2C, LCE2D, LCE3A, LCE3B, LCE3C, LCE3D, LCE3E, LCE4A, LCE5A, LCE6A, LELP1, LIPJ, LIPK, LIPM, LIPN, LORICRIN, PCSK6, PERP, PI3, PKP1, PKP2, PKP3, PKP4, PPL, PRSS8, RPTN, SPINK5, SPINK6, SPINK9, SPRR1A, SPRR1B, SPRR2A, SPRR2B, SPRR2D, SPRR2E, SPRR2F, SPRR2G, SPRR3, ST14, TCHH, TGM1, TGM5